Organism: Oryza sativa

Steps in order:

Step 1: GA12+O2+alpha-ketoglutarate->GA15+CO2+succinate
Equation: GA12 + O2 + 2OG => GA15 + CO2 + SUCCA
Compartment: cytosol
Catalyst: gibberellin 20-oxidase, 2-oxoglutarate-dependent dioxygenase activity (EC 1.14.11)
GA12 is converted into GA15 by enzymatic activity of gibberellin 20-oxidase.
Where:
  GA12 = gibberellin A12
  2OG = 2-oxoglutarate(2-)
  GA15 = gibberellin A15 (diacid form)
  SUCCA = succinate(2-)
  gibberellin 20-oxidase = any of gibberellin 2-beta-dioxygenase 7 (LOC_OS07G01340.1) (GA2OX5), oxidoreductase (LOC_OS01G09300.1) (Os01g0188100)
Follows, from another pathway: GA15+alpha-ketoglutarate+O2->GA37+succinate+CO2
Followed by: step 2
Leads on, in another pathway, to: GA15+alpha-ketoglutarate+O2->GA37+succinate+CO2

Step 2: GA15+alpha-ketoglutarate+O2->GA24+succinate+CO2+H2O
Equation: GA15 + 2OG + O2 => GA24 + SUCCA + CO2 + H2O
Compartment: cytosol
Catalyst: gibberellin 20-oxidase, 2-oxoglutarate-dependent dioxygenase activity (EC 1.14.11)
GA15 is converted into GA24 by enzymatic activity of gibberellin 20-oxidase.
Where:
  GA24 = gibberellin A24
Followed by: step 7, step 5, step 3

Step 3: GA24+O2+alpha-ketoglutarate->GA9+CO2+succinate
Equation: GA24 + O2 + 2OG => GA9 + CO2 + SUCCA
Compartment: cytosol
Catalyst: gibberellin 20-oxidase, 2-oxoglutarate-dependent dioxygenase activity (EC 1.14.11)
GA24 is converted into GA9 by enzymatic activity of gibberellin 20-oxidase.
Where:
  GA9 = gibberellin A9
Followed by: step 4

Step 4: GA9+alpha-ketoglutarate+O2->GA4+succinate+CO2
Equation: GA9 + 2OG + O2 => GA4 + SUCCA + CO2
Compartment: cytosol
GA9 is converted into GA4 by enzymatic activity of an unknwon gene product.
Where:
  GA4 = gibberellin A4

Step 5: GA24+O2+alpha-ketoglutarate->GA25+CO2+succinate
Equation: GA24 + O2 + 2OG => GA25 + CO2 + SUCCA
Compartment: cytosol
Catalyst: gibberellin 20-oxidase, 2-oxoglutarate-dependent dioxygenase activity (EC 1.14.11)
GA24 is converted into GA25 by enzymatic activity of gibberellin 20-oxidase.
Where:
  GA25 = gibberellin A25
Followed by: step 6

Step 6: GA25+alpha-ketoglutarate+O2->GA13+succinate+CO2
Equation: GA25 + 2OG + O2 => GA13 + SUCCA + CO2
Compartment: cytosol
GA25 is converted into GA13 by enzymatic activity of an unknown gene product.
Where:
  GA13 = gibberellin A13

Step 7: GA24+alpha-ketoglutarate+O2->GA36+succinate+CO2
Equation: GA24 + 2OG + O2 => GA36 + SUCCA + CO2
Compartment: cytosol
GA24 is converted into GA36 by enzymatic activity of an unknown gene product.
Where:
  GA36 = gibberellin A36

Members (2): GA2OX5, Os01g0188100

Name of the pathway: Gibberellin biosynthesis I (non C-3, non C-13 hydroxylation)
Plant Reactome R-OSA-1119625; GO: gibberellin biosynthetic process (GO:0009686)

Part of: Hormone signaling, transport, and metabolism

gibberellin biosynthesis I (non C-3, non C-13 hydroxylation)